1,2-di-(4Z,7Z,10Z,13Z,16Z,19Z-docosahexaenoyl)-sn-glycero-3-phosphate + H2O = 1,2-di-(4Z,7Z,10Z,13Z,16Z,19Z-docosahexaenoyl)-sn-glycerol + phosphate
Rhea reaction RHEA:43252

Left side:
- 1,2-di-(4Z,7Z,10Z,13Z,16Z,19Z-docosahexaenoyl)-sn-glycero-3-phosphate [1,2-di[(4Z,7Z,10Z,13Z,16Z,19Z)-docosahexaenoyl]-sn-glycero-3-phosphate(2−)]: CHEBI:82924; formula C47H67O8P, charge -2; SMILES CC/C=C\C/C=C\C/C=C\C/C=C\C/C=C\C/C=C\CCC(=O)OC[C@H](COP(=O)([O-])[O-])OC(=O)CC/C=C\C/C=C\C/C=C\C/C=C\C/C=C\C/C=C\CC
- H2O [water]: CHEBI:15377; formula H2O, charge 0; SMILES O
Right side:
- 1,2-di-(4Z,7Z,10Z,13Z,16Z,19Z-docosahexaenoyl)-sn-glycerol [1,2-di[(4Z,7Z,10Z,13Z,16Z,19Z)-docosahexaenoyl]-sn-glycerol]: CHEBI:82925; formula C47H68O5, charge 0; SMILES CC/C=C\C/C=C\C/C=C\C/C=C\C/C=C\C/C=C\CCC(=O)OC[C@H](CO)OC(=O)CC/C=C\C/C=C\C/C=C\C/C=C\C/C=C\C/C=C\CC
- phosphate [hydrogenphosphate]: CHEBI:43474; formula HO4P, charge -2; SMILES O=P([O-])([O-])O
Reaction SMILES (left to right): CC/C=C\C/C=C\C/C=C\C/C=C\C/C=C\C/C=C\CCC(=O)OC[C@H](COP(=O)([O-])[O-])OC(=O)CC/C=C\C/C=C\C/C=C\C/C=C\C/C=C\C/C=C\CC.[H]O[H]>>CC/C=C\C/C=C\C/C=C\C/C=C\C/C=C\C/C=C\CCC(=O)OC[C@H](CO)OC(=O)CC/C=C\C/C=C\C/C=C\C/C=C\C/C=C\C/C=C\CC.O=P([O-])([O-])O
Status: approved, chemically balanced.
Gene Ontology function: GO:0008195 phosphatidate phosphatase activity
Specific form of: a 1,2-diacyl-sn-glycero-3-phosphate + H2O = a 1,2-diacyl-sn-glycerol + phosphate (RHEA:27429)

Enzymes curated in Swiss-Prot (2 proteins, 2 organisms):
- Homo sapiens (Human): LPIN1, Phosphatidate phosphatase LPIN1 (Q14693; physiological direction left-to-right; experimental; PMID:20231281)
- Mus musculus (Mouse): Lpin1, Phosphatidate phosphatase LPIN1 (Q91ZP3; physiological direction left-to-right; by similarity)

Literature: PMID:20231281
